Electron transport chain

Organism: Theileria parva Muguga
Source: Library of Apicomplexan Metabolic Pathways (LAMP)

Enzymes:
- Glycerol-3-phosphate dehydrogenase; EC Number: 1.1.1.8; Gene id: TP01_0302
- Glycerol-3-phosphate dehydrogenase; EC Number: 1.1.5.3; Gene id: TP03_0730
- Malate:quinone oxidoreductase; EC Number: 1.1.5.4; Gene id: TP03_0758
- Ubiquinol cytochrome c oxidoreductase bc1 complex 14kDa subunit; EC Number: 1.10.2.2; Gene id: TP01_0860; Mitochondrial Complex: Cytochrome bc1 complex (Complex III)
- Ubiquinol cytochrome c oxidoreductase bc1 complex hinge protein; EC Number: 1.10.2.2; Gene id: TP04_0347; Mitochondrial Complex: Cytochrome bc1 complex (Complex III)
- Ubiquinol cytochrome c oxidoreductase bc1 complex Fe-S subunit; EC Number: 1.10.2.2; Gene id: TP04_0913; Mitochondrial Complex: Cytochrome bc1 complex (Complex III)
- Flavoprotein subunit of succinate dehydrogenase; EC Number: 1.3.5.1; Gene id: TP03_0230; Mitochondrial Complex: Succinate dehydrogenase (ubiquinone) complex (Complex II)
- Dihydroorotate dehydrogenase; EC Number: 1.3.5.2; Gene id: TP02_0171
- Iron-sulfur centres of succinate dehydrogenase; EC Number: 1.3.99.1; Gene id: TP01_0210; Mitochondrial Complex: Succinate dehydrogenase (ubiquinone) complex (Complex II)
- NAD(P)H dehydrogenase; EC Number: 1.6.5.3; Gene id: TP03_0539
- Cox2; EC Number: 1.9.3.1; Gene id: TP01_0093; Mitochondrial Complex: Cytochrome c oxidase (Complex IV)
- Cox11; EC Number: 1.9.3.1; Gene id: TP01_0104; Mitochondrial Complex: Cytochrome c oxidase (Complex IV)
- Cox12; EC Number: 1.9.3.1; Gene id: TP01_0588; Mitochondrial Complex: Cytochrome c oxidase (Complex IV)
- Cox2; EC Number: 1.9.3.1; Gene id: TP01_0683; Mitochondrial Complex: Cytochrome c oxidase (Complex IV)
- Cox19; EC Number: 1.9.3.1; Gene id: TP01_0902; Mitochondrial Complex: Cytochrome c oxidase (Complex IV)
- Cox4; EC Number: 1.9.3.1; Gene id: TP02_0045; Mitochondrial Complex: Cytochrome c oxidase (Complex IV)
- Cox15; EC Number: 1.9.3.1; Gene id: TP03_0594; Mitochondrial Complex: Cytochrome c oxidase (Complex IV)
- Cox17; EC Number: 1.9.3.1; Gene id: TP03_0837; Mitochondrial Complex: Cytochrome c oxidase (Complex IV)
- Cox10; EC Number: 1.9.3.1; Gene id: TP04_0267; Mitochondrial Complex: Cytochrome c oxidase (Complex IV)
- Cox1; EC Number: 1.9.3.1; Gene id: Tpmp1 (mitochondrial genome); Mitochondrial Complex: Cytochrome c oxidase (Complex IV)
- Cox3; EC Number: 1.9.3.1; Gene id: Tpmp2 (mitochondrial genome); Mitochondrial Complex: Cytochrome c oxidase (Complex IV)
- ATP synthase gamma chain; EC Number: 3.6.3.14; Gene id: TP01_0201; Mitochondrial Complex: ATP synthase (Complex V)
- ATP synthase beta chain; EC Number: 3.6.3.14; Gene id: TP01_0389; Mitochondrial Complex: ATP synthase (Complex V)
- ATP synthase subunit O; EC Number: 3.6.3.14; Gene id: TP01_0929; Mitochondrial Complex: ATP synthase (Complex V)
- ATP synthase delta subunit; EC Number: 3.6.3.14; Gene id: TP02_0253; Mitochondrial Complex: ATP synthase (Complex V)
- ATP synthase lipid-binding protein (Fo-c subunit); EC Number: 3.6.3.14; Gene id: TP02_0804; Mitochondrial Complex: ATP synthase (Complex V)
- ATP synthase epsilon chain; EC Number: 3.6.3.14; Gene id: TP03_0278; Mitochondrial Complex: ATP synthase (Complex V)
- ATP synthase alpha chain; EC Number: 3.6.3.14; Gene id: TP03_0569; Mitochondrial Complex: ATP synthase (Complex V)
- ATP synthase Fo-a subunit; EC Number: 3.6.3.14; Gene id: Missing in annotation; Mitochondrial Complex: ATP synthase (Complex V)
- ATP synthase Fo-b subunit; EC Number: 3.6.3.14; Gene id: Missing in annotation; Mitochondrial Complex: ATP synthase (Complex V)
- Cytochrome c; EC Number: none; Gene id: TP02_0396
- Cytochrome c1; EC Number: none; Gene id: TP04_0384; Mitochondrial Complex: Cytochrome bc1 complex (Complex III)
- Cytochrome c; EC Number: none; Gene id: TP04_0712
- Cytochrome b; EC Number: none; Gene id: Tpmp3 (mitochondrial genome); Mitochondrial Complex: Cytochrome bc1 complex (Complex III)

A continuous supply of energy in the form of ATP is essential to the maintenance of life. In most eukaryotes, it is achieved by oxygen-dependent energy production and mitochondrial electron transport chain plays central role in ATP production. In higher eukaryotes, electron transport chain comprises four integral membrane protein complexes namely, NADH:ubiquinone oxidoreductase (complex I), succinate:ubiquinone oxidoreductase (complex II), ubiquinol:cytochrome c oxidoreductase/ cytochrome bc1 complex (complex III) and cytochrome oxidase (complex IV). The electrons are transferred from NADH and succinate to oxygen through these series of enzymatic complexes of the inner mitochondrial membrane and oxygen is reduced to water. This releases energy and generates a proton gradient across mitochondrial membrane by pumping protons into intermembrane space. The energy of oxidation of hydrogen is used to phosphorylate ADP into ATP. This ATP generation is catalysed by ATP synthase complex (complex V).
The conventional NADH:ubiquinone oxidoreductase multiprotein complex is absent in apicomplexan genomes. However, an alternative single gene NAD(P)H dehydrogenase enzyme homologous to the peripheral membrane NADH dehydrogenase in yeast, plants and fungi was identified in Plasmodium falciparum genome. This enzyme is rotenone insensitive [1, 2, 3, 4]. The orthologs of this enzyme are present in the Piroplasma species such as Theileria parva, Theileria annulata and Babesia bovis. The analysis of Piroplasma genomes shows the presence of only two sub units of succinate dehydrogenase (flavoprotein subunit and iron-sulphur protein subunits). The orthologs of the membrane anchor subunits have not been identified in these genomes. It was also the case with P. falciparum and Toxoplasma gondii genomes. Purification and molecular characterisation of the succinate dehydrogenase in P. falciparum has identified the above mentioned two subunits (flavoprotein subunit and iron-sulphur protein subunits) and demonstrated significant activity. It is also suggested that this enzyme may be a peripheral complex [4, 5, 6].
The complex III of P. falciparum and T. gondii are similar to mammalian enzymes. The mammalian complex III inhibitors such as myxothiazol and antimycin A can inhibit Plasmodium complex III activity [4]. The differences in the ubiquinol binding regions of Plasmodium cytochrome b to mammalian protein has enabled the use of atovaquone as anti-malarial. Its action in complex III was confirmed by the study showing the resistance to atovoquone in malarial parasites with mutations in ubiquinol binding domains of cytochrome b [7]. The use of related drugs to treat East Coast Fever, an infection of T. parva [8] may suggest the conservation of ubiquinol binding domain of cytochrome b across Apicomplexa including these Piroplasma species. The genes for the two subunits of Cox2, the accessory protein Cox4 and the assembly proteins Cox10, Cox11, Cox12, Cox15, Cox17 and Cox19 are present in the nuclear genomes of these Piroplasma species. The Cox1 and Cox3 are present in the mitochondrial genomes of these species.
The Theileria and Babesia genomes possess the genes for all the F1 subunits and the Fo-c subunit (proteolipid subunit) of ATP synthase complex. The genes for Fo-a and Fo-b are not identified in these species as is the case with P. falciparum and T. gondii. It has been demonstrated in intra-erythrocytic stages of P. falciparum that electron transport chain does not play a role in ATP synthesis and it is only important for regeneration of ubiquinone as an electron acceptor for dihydroorotate dehydrogenase. It has also been proposed that the hydrolysis of ATP by matrix localised ATP synthase and transport of ADP for ATP will generate net negative charge and establishes membrane potential [9]. The presence of pyrimidine biosynthesis in Piroplasma suggests the role of this pathway in regeneration of ubiquinone. The role of this pathway in energy generation is yet to be confirmed in these species.

Sources and fates of metabolites:
- substrate Malate, from Tricarboxylic acid (TCA) cycle
- product Oxaloacetate, used in Tricarboxylic acid (TCA) cycle
- substrate L-dihydroorotate, from Pyrimidine metabolism
- product Orotate, used in Pyrimidine metabolism
- substrate Succinate, from Tricarboxylic acid (TCA) cycle
- product Fumarate, used in Tricarboxylic acid (TCA) cycle
